Pathway: anthocyanin biosynthesis
Organism: Arabidopsis thaliana (Mouse-ear cress)

Class: Pigment biosynthesis

Member: Dihydroflavonol 4-reductase, gene DFRA (At5g42800), UniProt P51102, EC 1.1.1.219, 1.1.1.234
  a (2R,3S,4S)-leucoanthocyanidin + NADP(+) = a (2R,3R)-dihydroflavonol + NADPH + H(+) [RHEA:54444]
  (2S)-flavan-4-ol + NADP(+) = (2S)-flavanone + NADPH + H(+) [RHEA:11228]
  Function: Bifunctional enzyme involved in flavonoid metabolism.
Member: Leucoanthocyanidin dioxygenase, gene LDOX (At4g22880), UniProt Q96323, EC 1.14.20.4
  a (2R,3S,4S)-leucoanthocyanidin + 2-oxoglutarate + O2 = a 4-H-anthocyanidin with a 3-hydroxy group + succinate + CO2 + 2 H2O [RHEA:54432] PMID:16153644
  (2R,3S,4S)-3,4-leucopelargonidin + 2-oxoglutarate + O2 = (4S)-2,3-dehydroleucopelargonidin + succinate + CO2 + H2O + H(+) [RHEA:10768] PMID:16153644
  (2R,3S,4S)-leucocyanidin + 2-oxoglutarate + O2 = (4S)-2,3-dehydroleucocyanidin + succinate + CO2 + H2O + H(+) [RHEA:10764] PMID:16153644
  Cofactors: L-ascorbate, Fe(2+)
Member: UDP-glycosyltransferase 75C1, gene UGT75C1 (At4g14090), UniProt Q0WW21, EC 2.4.1.-
  a 5-hydroxy anthocyanidin + UDP-alpha-D-glucose = an anthocyanin 5-O-beta-D-glucoside + UDP + H(+) [RHEA:56320]
  Function: Catalyzes the glycosylation of anthocyanins from UDP-glucose.
